Pathway figure: Increased uterine androgen receptor protein abundance results in implantation and mitochondrial defects in pregnant rats with hyperandrogenism and insulin resistance
Paper: Increased uterine androgen receptor protein abundance results in implantation and mitochondrial defects in pregnant rats with hyperandrogenism and insulin resistance. Yuehui Zhang, et al. J Mol Med (Berl). 2021;99(10):1427-1446. PMC8455403, F7
Automatic matches of the figure's words to Homo sapiens gene names (unchecked): AR, PHB1, NRF1, SPP1, IGFBP1, HOXA11, PGR, HBEGF

Caption: A schematic representation illustrating our working hypothesis regarding the regulation and activation of gravid uterine AR signaling pathways after combined exposure of hyperandrogenism and INS resistance. The signaling pathway depicted is based on the findings of the current study. There is evidence that cytosolic AR is translocated to and/or exists in the mitochondrion in several cell types and thus might exert effects downstream of the hyperandrogenism, thus leading to mitochondrial dysfunction. Further studies are required to determine whether PCOS-induced uterine cell defects are due to the mitochondrial AR actions during pregnancy
